Published model iCB925: Glyoxylate and dicarboxylate metabolism
Organism: an organism that the file does not name
2 reactions and 3 genes.
The model file names no subsystems; reactions are grouped by the subsystem or pathway that their identifiers have in BiGG, VMH, KEGG or MetaCyc, so a group may be only a fragment of its pathway.

- 4h2oglt <-> glx + pyr in the cytoplasm. 2-dehydro-3-deoxy-phosphogluconate aldolase (EC 4.1.3.16, 4.1.3.42), encoded by Cbei_1836 or Cbei_2201.
- 2h3oppan + h + nadh -> glyc-R + nad in the cytoplasm. TRSAR, encoded by Cbei_1311.

Genes: Cbei_1836, Cbei_2201, Cbei_1311